Reaction: H2O + GDP-2-fluoro-alpha-D-mannose <-> GDP + 2-Fluoro-beta-D-mannose (SABIO-RK)

Escherichia coli: In phosphorous-containing anhydrides (EC 3.6.1), gmm (P32056). Source: Mutational, structural, and kinetic evidence for a dissociative mechanism in the GDP-mannose mannosyl hydrolase reaction (PMID 15966723).
  GDP-2-fluoro-alpha-D-mannose + H2O => GDP + 2-Fluoro-beta-D-mannose; recombinant; pH 7.2, 37 °C; Km(GDP-2-fluoro-alpha-D-mannose) 0.00076 ± 0.00029 M, kcat 0.0174 ± 0.0037 s^-1, concentration(unknown compound) 3.333e-09 to 6.667e-09 katal l^-1
  GDP-2-fluoro-alpha-D-mannose + H2O => 2-Fluoro-beta-D-mannose + GDP
  GDP-2-fluoro-alpha-D-mannose + H2O => GDP + 2-Fluoro-beta-D-mannose